# IscR regulon

Organism: Pseudomonas stutzeri A1501
Source: RegPrecise 3
Regulator type: Transcription factor
Regulation mode: activator (repressor)
Size: 9 genes in 2 operons
Method: comparative genomics reconstruction; positions are relative to the first gene's start codon

Regulated operons:
Operon iscR-iscS-iscU-iscA-hscB-hscA-fdx-yfhJ
  Site: ATAGTTGACTCAAATACTCGGGAAT at -4 (score 6.9)
  iscR (PST_3043): Iron-sulfur cluster regulator IscR
  iscS (PST_3042): Cysteine desulfurase (EC 2.8.1.7), IscS subfamily
  iscU (PST_3041): Iron-sulfur cluster assembly scaffold protein IscU
  iscA (PST_3040): Iron binding protein IscA for iron-sulfur cluster assembly
  hscB (PST_3039): Chaperone protein HscB
  hscA (PST_3038): Chaperone protein HscA
  fdx (PST_3037): ferredoxin, 2Fe-2S type, ISC system
  yfhJ (PST_3036): putative Fe-S cluster assembly protein
Operon erpA
  Site: ATAGTTGACCGGTTTTGTCAGGCAA at -76 (score 6.5)
  erpA (PST_0755): ErpA, essential respiratory protein A / probable iron binding protein from the HesB_IscA_SufA family

Biological process: Iron-sulfur cluster biogenesis
Effector: Iron-sulfur cluster redox state
Regulator family: Rrf2
Regulator locus tag: PST_3043
Regulog: IscR - Pseudomonadaceae
